ELOVL7 (Homo sapiens): relations recorded in HumanCyc
The pairs below are inferred automatically from reactions and complexes. Any citations are for those, not for the pair itself.

ELOVL7 catalyses a step that follows the step catalysed by ACACA [PMID 7732023, 9099716, 10677481, 16854592, 17223360, 18455495 and 10 more]; ACACB [PMID 20952656, 21959040]; ACSF3 [PMID 21846720, 21959040]; FADS6 [PMID 21959040]; SCD [PMID 21959040]; SCD5 [PMID 21959040].
ELOVL7 catalyses a step that precedes the step catalysed by AACS [PMID 7061490, 12623130, 19505953, 19826053, 20102333, 20937905 and 2 more]; ABHD14B [PMID 21959040, 31478652]; ACAA1 [PMID 6766863, 11330072, 21959040]; ACAA2 [PMID 18371312, 21959040]; ACAT1 [PMID 5725512, 17371050, 21959040]; ACAT2 [PMID 15733928, 21959040]; ACLY [PMID 1371749, 19505953, 19826053, 20937905, 21959040, 22102020 and 6 more]; ACSF3 [PMID 21846720, 21959040]; ACSL3 [PMID 10548543, 11889465, 12525535, 17379924, 17681178, 18003621 and 5 more]; ACSL6 [PMID 10548543, 15655248, 17379924, 17681178, 19505953, 19826053 and 2 more]; ACSM1 [PMID 10434065, 11470804, 21959040]; ACSS1 [PMID 21959040]; ACSS2 [PMID 10843999, 19505953, 19826053, 20937905, 21959040]; ACSS3 [PMID 21959040]; ALDH1B1 [PMID 21959040]; ALDH3A1 [PMID 21959040]; ALDH3B1 [PMID 21959040]; ALDH3B2 [PMID 21959040]; ALDH6A1 [PMID 1527093, 10947204, 21959040]; BCKDHA [PMID 2365818, 3718468, 9621512, 21959040]; BCKDHB [PMID 2365818, 3718468, 9621512, 21959040]; CPT1A [PMID 9691089, 21959040]; CPT1B [PMID 9344464, 21959040]; CPT1C [PMID 21959040]; CPT2 [PMID 1528846, 21959040].
ELOVL7 catalyses a step that precedes the step catalysed by DBT [PMID 2365818, 3718468, 9621512, 21959040]; DHTKD1 [PMID 21959040, 23141293]; DLD [PMID 2365818, 3718468, 9621512, 21959040]; HADHB [PMID 7639525, 21959040]; SCP2 [PMID 10706581, 21959040]; SLC27A4 [PMID 15653672, 21959040]; SLC27A5 [PMID 10479480, 10749848, 11980911, 19505953, 19826053, 20937905 and 1 more].
ELOVL7 controls consumption of oleoyl-CoA(4-) [PMID 21959040].
ELOVL7 controls production of (11Z)-3-oxoicosa-11-enoyl-CoA(4-) [PMID 21959040].